Reaction: 17alpha-Hydroxy-5alpha-androstan-3-one + NADP(+) = H(+) + 5alpha-androstan-3,17-dione + NADPH
Mass and charge balanced.

The same reaction in each source database:
- SABIO-RK: NADP+ + 17alpha-Hydroxy-5alpha-androstan-3-one = H+ + NADPH + 5alpha-Androstane-3,17-dione

Names: 3(or 17)alpha-hydroxysteroid dehydrogenase
EC numbers: 1.1.1.209 (3(or 17)alpha-hydroxysteroid dehydrogenase)
Source identifiers: SABIO-RK 13067
MetaNetX MNXR131721
